Zfp110: innate immunity interactions
Curated in InnateDB. Organism: Mus musculus.

Complex of 3 interactors (physical association). coimmunoprecipitation, brain, PMID 16252010
Complex of 3 interactors (physical association). coimmunoprecipitation, kidney cell line, PMID 16252010